A KEGG ortholog group

Pathways
  Protein processing in endoplasmic reticulum (map04141)

Diseases
  Familial adult myoclonic epilepsy (H02213)

Functional classification
  KEGG Orthology (KO) > Brite Hierarchies > Protein families: genetic information processing > Ubiquitin system
  Enzymes > 2. Transferases > 2.3  Acyltransferases > 2.3.2  Aminoacyltransferases > 2.3.2.27  RING-type E3 ubiquitin transferase
  Ubiquitin system > Ubiquitin ligases (E3) > Single Ring-finger type E3 > March proteins

This ortholog is E3 ubiquitin-protein ligase MARCH6.
KEGG ortholog K10661
Symbol: MARCH6, DOA10
EC: 2.3.2.27

Genes in model organisms
  Homo sapiens (human): MARCHF6
  Mus musculus (house mouse): Marchf6
  Drosophila melanogaster (fruit fly): CG1317
  Caenorhabditis elegans (nematode): marc-6
  Saccharomyces cerevisiae (budding yeast): SSM4
  Arabidopsis thaliana (thale cress): AT4G32670, CER9
  Rattus norvegicus (rat): Marchf6
  Danio rerio (zebrafish): marchf6
  Schizosaccharomyces pombe (fission yeast): doa10
  Oryza sativa japonica (Japanese rice): P0458E02.2, 9272448

Cross-references
  COG: COG5183

References
  Ravid T et al. Membrane and soluble substrates of the Doa10 ubiquitin ligase are degraded by distinct pathways. EMBO J 25:533-43 (2006) doi:10.1038/sj.emboj.7600946
  Zelcer N et al. The E3 ubiquitin ligase MARCH6 degrades squalene monooxygenase and affects 3-hydroxy-3-methyl-glutaryl coenzyme A reductase and the cholesterol synthesis  pathway. Mol Cell Biol 34:1262-70 (2014) doi:10.1128/MCB.01140-13
